# NTRK3
Organism: Homo sapiens
Identifier: Q16288
Protein name: NT-3 growth factor receptor

Regulation collected from pathway and interaction resources:
- NTF3 (Neurotrophin-3) activates NTRK3 [AlzPathway, CellCall, CellChatDB, CellPhoneDB, CellTalkDB, DIP, DLRP, EMBRACE, Fantom5, Guide2Pharma, HPMR, HPRD, KEGG, Ramilowski2015, SIGNOR, STRING, SignaLink3, UniProt, Wang, connectomeDB2020, iTALK, scConnect; PMID 9775403, 7679912, 9488719, 9973222, 27908981, 10713102, 1653651, 23331499]
- PTPRS (Receptor-type tyrosine-protein phosphatase S) acts on NTRK3 [CellChatDB, CellPhoneDB, Cellinker, DEPOD, Reactome, Wojtowicz2020; PMID 21262467, 25385546, 32822567, 17967490]
- MAPK1 (Mitogen-activated protein kinase 1) acts on NTRK3 [HPRD, PhosphoPoint; PMID 11205744, 9973222]
- NTRK3 (NT-3 growth factor receptor) acts on NTRK3 [HINT, iPTMnet; PMID 24900443, 26005534]
- MAPK3 (Mitogen-activated protein kinase 3) acts on NTRK3 [HPRD, PhosphoPoint; PMID 11205744]
- NGFR (Tumor necrosis factor receptor superfamily member 16) activates NTRK3 [CellChatDB-cofactors, HPRD; PMID 9927421]
- PTPRO (Receptor-type tyrosine-protein phosphatase O) acts on NTRK3 [DEPOD, Reactome; PMID 19573017]
- Signalling regulators without a cited paper, each acts on NTRK3: NTF4 [DLRP, EMBRACE, STRING, iTALK]
- AR (Androgen receptor) regulates transcription of NTRK3 [HTRIdb; PMID 20610535]
- GLI1 (Transcription activator GLI1) induces transcription of NTRK3 [TFactS; PMID 19095649]
- REST (RE1-silencing transcription factor) represses transcription of NTRK3 [ExTRI, GEREDB, NTNU.Curated, Pavlidis2021; PMID 15857687]
- SOX2 (Transcription factor SOX-2) induces transcription of NTRK3 [ExTRI, NTNU.Curated, PAZAR, TRRUST, DoRothEA confidence A; PMID 22265740]
- Transcription factors without a cited paper, each regulates transcription of NTRK3: ATF1, JUN [HOCOMOCO, RegNetwork, TRED, DoRothEA confidence C]
- hsa-miR-125a targets the mRNA of NTRK3 [miRTarBase, ncRDeathDB; PMID 17483472, 18973228, 19179615]
- hsa-miR-128a targets the mRNA of NTRK3 [miRTarBase; PMID 19370765, 21143953, 33575204]
- hsa-miR-9 targets the mRNA of NTRK3 [miRTarBase, miRecords, ncRDeathDB; PMID 17483472, 18973228, 19188439]
- hsa-miR-509 targets the mRNA of NTRK3 [miR2Disease, miRTarBase, miRecords; PMID 19370765, 21143953]
- hsa-let-7i targets the mRNA of NTRK3 [miRTarBase; PMID 34020702]
- hsa-miR-125a-3p targets the mRNA of NTRK3 [ncRDeathDB; PMID 18973228]
- hsa-miR-125b targets the mRNA of NTRK3 [miRTarBase, miRecords; PMID 17483472]
- hsa-miR-151;hsa-miR-151-3p targets the mRNA of NTRK3 [miRTarBase; PMID 21143953]
- hsa-miR-185 targets the mRNA of NTRK3 [miRTarBase; PMID 21143953]
- hsa-miR-485-3p targets the mRNA of NTRK3 [miR2Disease, miRTarBase, miRecords; PMID 19370765]
- hsa-miR-625 targets the mRNA of NTRK3 [miRTarBase, miRecords; PMID 19370765]
- hsa-miR-765 targets the mRNA of NTRK3 [miR2Disease, miRTarBase, miRecords; PMID 19370765]
- hsa-miR-9-3p targets the mRNA of NTRK3 [ncRDeathDB; PMID 18973228]
- Small molecules without a cited paper, each acts on NTRK3: 11626560, 135565923, 216239, 25141092, 46188928, 9829523 [CancerDrugsDB]

Intercellular roles and location: adhesion, cell adhesion, cell surface, cell surface ligand, extracellular, intracellular, plasma membrane, plasma membrane transmembrane, receptor, transmembrane, transmembrane predicted
NetPath pathways: Brain-derived neurotrophic factor (BDNF)
SignaLink pathways: Receptor tyrosine kinase